OR486
Rattus norvegicus, Comparative Toxicogenomics Database, MeSH C057726

OR486 binds to protein:
- Comt (PMID 12584150)

OR486 results in decreased activity of protein:
- Comt (PMID 10064789)
